Candidate Homo sapiens genes, from OCR of the figure and alias matching: ATP6V0D2, MECP2, ARG1, RUNX1, KLF4

Caption: Lactate and lactylation regulate macrophage polarization and function. Left panel (light blue): Lactate exerts anti-inflammatory effects by binding to G protein-coupled receptor 81 (GPR81) on macrophages, inhibiting the secretion of proinflammatory cytokines. Additionally, lactate promotes M2 polarization through the hypoxia-inducible factor-1α (HIF-1α) and HIF-2α pathways. In the hindlimb ischemia (HLI) model, lactate enhances M2 polarization, which in turn promotes angiogenesis and muscle regeneration. Right panel (pink): In inflammation and irritable bowel disease (IBD) models, histone lactylation drives M2 polarization, exerting anti-inflammatory and prorepair effects. The HLI model demonstrates the histone H3 lysine 18 (H3K18) lactylation-mediated regulation of postischemic repair genes. Microglial histone lactylation promotes Alzheimer's disease (AD) progression via a glycolysis-lactylation-pyruvate kinase M2 (PKM2) loop, whereas exercise-induced methyl-CpG binding proteins 2 (MeCP2) lactylation attenuates atherosclerosis (AS) through M2 polarization. AMPK: adenosinemonophosphate (AMP)-activated protein kinase; YAP: Yes-associated protein; NF-κB: nuclear factor-κB; TNF-α: tumor necrosis factor-α; IL-6: interleukin-6; mTORC1: mechanistic target of rapamycin complex 1; ATP6V0d2: ATPase H+ transporting V0 subunit d2; VEGF: vascular endothelial growth factor; Arg1: arginase-1; MCT1: monocarboxylate transporter 1; la: lactylation; RUNX1: Runt-related transcription factor 1; TLR: Toll-like receptor; BCAP: B cell adapter for phosphoinositide 3-kinase; PI3K: phosphatidylinositol 3-kinase; Akt: protein kinase B; Klf4: Kruppel-like factor 4; Aβ: amyloid-beta
Paper: Lactate metabolism and lactylation: Therapeutic and pre-clinical implications in neovascularization in peripheral artery disease. Sheng-Quan Chen, et al. J Pharm Anal. 2026 Apr;16(4). PMC13122688, F5
Pathway figure: Lactate and lactylation regulate macrophage polarization and function
